MNXR119565: 2-methylbutanoate polyketide synthase

Reaction: S-adenosyl-L-homocysteine (MNXM1102167) + 2 CO2 (MNXM13) + O-[S-2-methylbutenoylpantetheine-4'-phosphoryl]serine residue (MNXM146210) + 2 NADP(+) (MNXM5) + 2 CoA (MNXM727276) + H2O (WATER) = 2 malonyl-CoA (MNXM1106093) + S-adenosyl-L-methionine (MNXM1363767) + a holo-2-methylbutanoyl-[polyketide synthase] (MNXM164460) + 3 H(+) (MNXM1) + 2 NADPH (MNXM738702)
Mass and charge balanced.
Compounds:
- S-adenosyl-L-homocysteine (MNXM1102167; chebi:57856), C14H20N6O5S, charge 0, SMILES NC1=NC=NC2=C1N=CN2[C@@H]1O[C@H](CSCC[C@H]([NH3+])C(=O)[O-])[C@@H](O)[C@H]1O
- CO2 (MNXM13; chebi:16526), CO2, charge 0, SMILES O=C=O
- O-[S-2-methylbutenoylpantetheine-4'-phosphoryl]serine residue (MNXM146210; chebi:82764), C19H33N3O9PS*2, charge -1, SMILES [*]N[C@@H](COP(=O)([O-])OCC(C)(C)[C@@H](O)C(=O)NCCC(=O)NCCSC(=O)[C@@H](C)CC)C([*])=O
- NADP(+) (MNXM5; chebi:58349), C21H25N7O17P3, charge -3, SMILES NC(=O)C1=CC=C[N+]([C@@H]2O[C@H](COP(=O)([O-])OP(=O)([O-])OC[C@H]3O[C@@H](N4C=NC5=C4N=CN=C5N)[C@H](OP(=O)([O-])[O-])[C@@H]3O)[C@@H](O)[C@H]2O)=C1
- CoA (MNXM727276; chebi:57287), C21H32N7O16P3S, charge -4, SMILES CC(C)(COP(=O)([O-])OP(=O)([O-])OC[C@H]1O[C@@H](N2C=NC3=C2N=CN=C3N)[C@H](O)[C@@H]1OP(=O)([O-])[O-])[C@@H](O)C(=O)NCCC(=O)NCCS
- H2O (WATER; mnx:WATER), H2O, charge 0, SMILES [H]O[H]
- malonyl-CoA (MNXM1106093; chebi:57384), C24H33N7O19P3S, charge -5, SMILES CC(C)(COP(=O)([O-])OP(=O)([O-])OC[C@H]1O[C@@H](N2C=NC3=C2N=CN=C3N)[C@H](O)[C@@H]1OP(=O)([O-])[O-])[C@@H](O)C(=O)NCCC(=O)NCCSC(=O)CC(=O)[O-]
- S-adenosyl-L-methionine (MNXM1363767; chebi:59789), C15H23N6O5S, charge 1, SMILES C[S+](CC[C@H]([NH3+])C(=O)[O-])C[C@H]1O[C@@H](N2C=NC3=C2N=CN=C3N)[C@H](O)[C@@H]1O
- a holo-2-methylbutanoyl-[polyketide synthase] (MNXM164460; metacycM:Holo-LovF), C14H25N3O8PS*2, charge -1, SMILES [*]N[C@@H](COP(=O)([O-])OCC(C)(C)[C@@H](O)C(=O)NCCC(=O)NCCS)C([*])=O
- H(+) (MNXM1; mnx:PROTON), H, charge 1, SMILES [H+]
- NADPH (MNXM738702; chebi:57783), C21H26N7O17P3, charge -4, SMILES NC(=O)C1=CN([C@@H]2O[C@H](COP(=O)([O-])OP(=O)([O-])OC[C@H]3O[C@@H](N4C=NC5=C4N=CN=C5N)[C@H](OP(=O)([O-])[O-])[C@@H]3O)[C@@H](O)[C@H]2O)C=CC1
EC numbers: 2.3.1.244 (2-methylbutanoate polyketide synthase)

The same reaction in each source database:
- MetaCyc RXN-15718: S-adenosyl-L-methionine + 2 malonyl-CoA + a holo-2-methylbutanoyl-[polyketide synthase] + 2 NADPH + 3 H+ => (S)-2-methylbutanoyl-[2-methylbutanoate polyketide synthase] + S-adenosyl-L-homocysteine + 2 CO2 + 2 coenzyme A + H2O + 2 NADP+
